Organism: Vibrio vulnificus (strain YJ016)

Sub-pathway: D-glyceraldehyde 3-phosphate and glycerone phosphate from D-glucose
Step 2 of 4: Glucose-6-phosphate isomerase, gene pgi (VV2975), UniProt Q7MH97, EC 5.3.1.9
  alpha-D-glucose 6-phosphate = beta-D-fructose 6-phosphate [RHEA:11816]
  Location: Cytoplasm
  Function: Catalyzes the reversible isomerization of glucose-6-phosphate to fructose-6-phosphate.
  Evidence for the pathway: by sequence model
Step 3 of 4: ATP-dependent 6-phosphofructokinase, gene pfkA (VV3110), UniProt Q7MGW6, EC 2.7.1.11
  beta-D-fructose 6-phosphate + ATP = beta-D-fructose 1,6-bisphosphate + ADP + H(+) [RHEA:16109]
  Cofactors: Mg(2+)
  Regulation: Allosterically activated by ADP and other diphosphonucleosides, and allosterically inhibited by phosphoenolpyruvate.
  Location: Cytoplasm
  Evidence for the pathway: by sequence model

Sub-pathway: D-glyceraldehyde 3-phosphate from glycerone phosphate
Step 1 of 1: Triosephosphate isomerase, gene tpiA (VV3025), UniProt Q7MH47, EC 5.3.1.1
  D-glyceraldehyde 3-phosphate = dihydroxyacetone phosphate [RHEA:18585]
  Location: Cytoplasm
  Function: Involved in the gluconeogenesis. Catalyzes stereospecifically the conversion of dihydroxyacetone phosphate (DHAP) to D-glyceraldehyde-3-phosphate (G3P).
  Evidence for the pathway: by sequence model

Sub-pathway: pyruvate from D-glyceraldehyde 3-phosphate
Step 2 of 5: Phosphoglycerate kinase, gene pgk (VV2858), UniProt Q7MHL1, EC 2.7.2.3
  (2R)-3-phosphoglycerate + ATP = (2R)-3-phospho-glyceroyl phosphate + ADP [RHEA:14801]
  Location: Cytoplasm
  Evidence for the pathway: by sequence model
Step 3 of 5: 2,3-bisphosphoglycerate-independent phosphoglycerate mutase, gene gpmI (VV3082), UniProt Q7MGZ2, EC 5.4.2.12
  (2R)-2-phosphoglycerate = (2R)-3-phosphoglycerate [RHEA:15901]
  Cofactors: Mn(2+)
  Function: Catalyzes the interconversion of 2-phosphoglycerate and 3-phosphoglycerate.
  Evidence for the pathway: by sequence model
Step 4 of 5: Enolase, gene eno (VV2818), UniProt Q7MHQ1, EC 4.2.1.11
  (2R)-2-phosphoglycerate = phosphoenolpyruvate + H2O [RHEA:10164]
  Cofactors: Mg(2+)
  Location: Cytoplasm. Secreted. Cell surface
  Function: Catalyzes the reversible conversion of 2-phosphoglycerate (2-PG) into phosphoenolpyruvate (PEP). It is essential for the degradation of carbohydrates via glycolysis.
  Evidence for the pathway: by sequence model

Pathway: glycolysis (carbohydrate degradation) in Vibrio vulnificus (strain YJ016).
